PBL27
Arabidopsis thaliana, iPTMnet

Note: the organism is that of the substrates

Substrates (phosphorylation sites) (1):
- MAPKKK5 (mitogen-activated protein kinase kinase kinase 5): S617 (UniProt); S622 (UniProt); S658 (UniProt); S660 (UniProt); S685 (UniProt); T677 (UniProt); PMID 27679653
